Organism: Rhizobium johnstonii (strain DSM 114642 / LMG 32736 / 3841) (Rhizobium leguminosarum bv. viciae)

Sub-pathway: dimethylallyl diphosphate from (2E)-4-hydroxy-3-methylbutenyl diphosphate
Step 1 of 1: 4-hydroxy-3-methylbut-2-enyl diphosphate reductase, gene ispH (RL1030), UniProt Q1MKH8, EC 1.17.7.4
  isopentenyl diphosphate + 2 oxidized [2Fe-2S]-[ferredoxin] + H2O = (2E)-4-hydroxy-3-methylbut-2-enyl diphosphate + 2 reduced [2Fe-2S]-[ferredoxin] + 2 H(+) [RHEA:24488]
  dimethylallyl diphosphate + 2 oxidized [2Fe-2S]-[ferredoxin] + H2O = (2E)-4-hydroxy-3-methylbut-2-enyl diphosphate + 2 reduced [2Fe-2S]-[ferredoxin] + 2 H(+) [RHEA:24825]
  Cofactors: [4Fe-4S] cluster
  Evidence for the pathway: by sequence model

Pathway: dimethylallyl diphosphate biosynthesis (isoprenoid biosynthesis) in Rhizobium johnstonii (strain DSM 114642 / LMG 32736 / 3841) (Rhizobium leguminosarum bv. viciae).
